RHEA:46292: a 5'-end triphospho-(purine-ribonucleoside) in mRNA + GDP + H(+) = a 5'-end (5'-triphosphoguanosine)-(purine-ribonucleoside) in mRNA + diphosphate

Participants:
- a 5'-end triphospho-(purine-ribonucleoside) in mRNA: GENERIC:13942; reactive part a 5'-end triphospho-(purine-ribonucleoside) residue (CHEBI:138288)
- GDP [GDP(3−)]: CHEBI:58189; formula C10H12N5O11P2, charge -3; SMILES Nc1nc2c(ncn2[C@@H]2O[C@H](COP(=O)([O-])OP(=O)([O-])[O-])[C@@H](O)[C@H]2O)c(=O)[nH]1
- H(+) [hydron]: CHEBI:15378; formula H, charge 1; SMILES [H+]
- a 5'-end (5'-triphosphoguanosine)-(purine-ribonucleoside) in mRNA: GENERIC:13407; reactive part a 5'-(5'-triphosphoguanosine)-(purine-ribonucleoside) residue (CHEBI:136896)
- diphosphate [diphosphate(3−)]: CHEBI:33019; formula HO7P2, charge -3; SMILES O=P([O-])([O-])OP(=O)([O-])O
Reaction SMILES (left to right): *O[C@H]1[C@@H](O)[C@H](*)O[C@@H]1COP(=O)([O-])OP(=O)([O-])OP(=O)([O-])[O-].NC1=NC2=C(N=CN2[C@@H]2O[C@H](COP(=O)([O-])OP(=O)([O-])[O-])[C@@H](O)[C@H]2O)C(=O)N1.[H+]>>*O[C@H]1[C@@H](O)[C@H](*)O[C@@H]1COP(=O)([O-])OP(=O)([O-])OP(=O)([O-])OC[C@H]1O[C@@H](N2C=NC3=C2N=C(N)NC3=O)[C@H](O)[C@@H]1O.O=P([O-])([O-])OP(=O)([O-])O
Status: approved, chemically balanced.
Cross-references: KEGG R11203
General form of 1 reaction(s):
- a 5'-end triphospho-adenylyl-adenylyl-cytidylyl-adenosine in mRNA + GDP + H(+) = a 5'-end (5'-triphosphoguanosine)-adenylyl-adenylyl-cytidylyl-adenosine in mRNA + diphosphate (RHEA:65436)
